MNXR173744: calcidiol,NADPH:oxygen oxidoreductase (24-hydroxylating)

Reaction: calcidiol (MNXM1371240) + H(+) (MNXM1) + O2 (MNXM735438) + NADPH (MNXM738702) = NADP(+) (MNXM5) + (5E)-(24R)-24,25-dihydroxy-[6,19,19-trideutrio]vitamin D3 / (5E)-(24R)-24,25-dihydroxy-[6,19,19-trideutrio]cholecalciferol (MNXM738711) + H2O (WATER)
Mass and charge balanced.
Compounds:
- calcidiol (MNXM1371240; chebi:17933), C27H44O2, charge 0, SMILES C=C1CC[C@H](O)C/C1=C/C=C1\CCC[C@]2(C)[C@@H]([C@H](C)CCCC(C)(C)O)CC[C@@H]12
- H(+) (MNXM1; mnx:PROTON), H, charge 1, SMILES [H+]
- O2 (MNXM735438; chebi:15379), O2, charge 0, SMILES O=O
- NADPH (MNXM738702; chebi:57783), C21H26N7O17P3, charge -4, SMILES NC(=O)C1=CN([C@@H]2O[C@H](COP(=O)([O-])OP(=O)([O-])OC[C@H]3O[C@@H](N4C=NC5=C4N=CN=C5N)[C@H](OP(=O)([O-])[O-])[C@@H]3O)[C@@H](O)[C@H]2O)C=CC1
- NADP(+) (MNXM5; chebi:58349), C21H25N7O17P3, charge -3, SMILES NC(=O)C1=CC=C[N+]([C@@H]2O[C@H](COP(=O)([O-])OP(=O)([O-])OC[C@H]3O[C@@H](N4C=NC5=C4N=CN=C5N)[C@H](OP(=O)([O-])[O-])[C@@H]3O)[C@@H](O)[C@H]2O)=C1
- (5E)-(24R)-24,25-dihydroxy-[6,19,19-trideutrio]vitamin D3 / (5E)-(24R)-24,25-dihydroxy-[6,19,19-trideutrio]cholecalciferol (MNXM738711; chebi:196393), C27H44O3, charge 0, SMILES C=C1CC[C@H](O)C/C1=C\C=C1/CCC[C@]2(C)[C@@H]([C@H](C)CC[C@@H](O)C(C)(C)O)CC[C@@H]12
- H2O (WATER; mnx:WATER), H2O, charge 0, SMILES [H]O[H]
EC numbers: 1.14.13.126 (Transferred entry: 1.14.15.16)

The same reaction in each source database:
- ModelSEED rxn16358 (calcidiol,NADPH:oxygen oxidoreductase (24-hydroxylating); CYP24A1; R09516; calcitriol,NADPH:oxygen oxidoreductase (24-hydroxylating); vitamin D3 24-hydroxylase): NADPH + O2 + H+ + Calcidiol = H2O + NADP + Secalciferol
